Simvastatin
Sus scrofa, Comparative Toxicogenomics Database, MeSH D019821

Simvastatin results in decreased expression of mRNA:
- HMGCR (PMID 19343539)
- NR4A3 (PMID 16005304)

Simvastatin results in increased expression of mRNA:
- LDLR (PMID 17130282)

Interactions in context:
- Simvastatin promotes the reaction [Ezetimibe results in increased expression of HMGCR mRNA] (PMID 17130282)
- Simvastatin promotes the reaction [Ezetimibe results in increased expression of LDLR mRNA] (PMID 17130282)
- Simvastatin promotes the reaction [Ezetimibe results in increased expression of NPC1L1 mRNA] (PMID 17130282)
- [Ezetimibe co-treated with Simvastatin] results in increased expression of SREBF1 mRNA (PMID 17130282)
- Simvastatin promotes the reaction [Ezetimibe results in increased expression of SREBF2 mRNA] (PMID 17130282)
